HTR2A (5-hydroxytryptamine (serotonin) receptor 2A)
Signalling relations curated in SPIKE. Organism: Homo sapiens.

Member of: Rhodopsin-alpha (family)
Interacts with: MPDZ [PMID 11150294]